Relations of Homo sapiens SLC44A1 in Comparative Toxicogenomics Database, through Pathway Commons
Gene-to-gene relations here were derived automatically, often by joining two papers through a shared chemical. They need not mean that one gene acts on the other.

SLC44A1 has its expression controlled by INS [PMID 28628672]; NOG [PMID 27188386].
SLC44A1 is affected by 2,2',4,4'-Tetrabromodiphenyl ether [PMID 31675489]; 2,3,7,8-tetrachlorodibenzodioxine [PMID 20106945, 21632981]; 2,4,6-tribromophenol [PMID 31675489]; 2,4-dibromophenyl 2,4,6-tribromophenyl ether [PMID 31675489]; 2-methylcholine [PMID 21179406]; 3,3',5,5'-tetrabromobisphenol A [PMID 31675489]; 3-isobutyl-1-methyl-7H-xanthine [PMID 28628672]; 3-methylcholanthrene [PMID 20348232]; Arsenic Trioxide [PMID 15761015, 15894607]; Copper [PMID 24690739]; FR900359 [PMID 37730182]; N(alpha)-methyl-L-tryptophan [PMID 31054353]; acrolein [PMID 32699268]; all-trans-retinoic acid [PMID 15894607, 33167477]; alpha phellandrene [PMID 25075043]; alpha-pinene [PMID 32699268]; aristolochic acid A [PMID 33212167]; atrazine [PMID 22378314, 31315571]; bisphenol A [PMID 29275510, 31675489]; butan-1-ol [PMID 29432896]; cadmium dichloride [PMID 25993096, 26472689]; calcitriol [PMID 21592394]; cobalt dichloride [PMID 19320972, 24386269]; copper(II) sulfate [PMID 19549813]; cyclosporin A [PMID 24907557, 25562108, 27989131].
SLC44A1 is affected by decabromodiphenyl ether [PMID 31675489]; dexamethasone [PMID 28628672]; disulfiram [PMID 24690739]; dorsomorphin [PMID 27188386]; doxorubicin [PMID 29803840]; ethanol [PMID 29432896]; indometacin [PMID 28628672]; isobutanol [PMID 29432896]; methylarsonous acid [PMID 23487506]; methylmercury chloride [PMID 23179753, 28001369]; ozone [PMID 23033980, 32699268]; silicon dioxide [PMID 25895662]; testosterone [PMID 21592394]; valproic acid [PMID 23179753, 26272509, 27188386, 28001369, 29154799]; volatile organic compound [PMID 32699268].
SLC44A1 is in a complex with AHR.